Kynurenine Pathway and Cancer: Why Keep It Simple When You Can Make It Complicated
The Kynurenine Pathway and Cancer: Why Keep It Simple When You Can Make It Complicated. Roumaïssa Gouasmi, et al. Cancers (Basel). 2022 Jun;14(11):2793. PMC9179486, F1

Schematic representation of the kynurenine pathway. Enzymes are written in red. IDO: indoleamine 2-3-dioxygenase, TDO2: Tryptophan 2,3-dioxygenase 2, AFMID: arylformamidase, KYNU: Kynureninase, 3HAO: 3-hydroxyanthranilate 3,4-dioxygenase, QPRT: quinolinate phosphoribosyltransferase. Immunosuppression and NAD+-producing modules are highlighted.

Possible Homo sapiens genes, matched automatically to the figure's text: AFMID, KMO, KYNU, QPRT
Possible Mus musculus genes, matched automatically to the figure's text: Id1, Afmid, Kmo, Kynu, Qprt
